Crisp2: innate immunity interactions
Curated in InnateDB. Organism: Mus musculus.

Tal1 interacts with Crisp2 (physical association; Crisp2 dna). chromatin immunoprecipitation assay, hematopoietic progenitor cell, hematopoietic cell line, PMID 19346495